Reaction: H2O + 2 Cytochrome c + Sulfite <-> 2 H+ + Sulfate + 2 Reduced cytochrome c (SABIO-RK)

Homo sapiens: sulfite oxidase (EC 1.8.3.1).
  Reduced cytochrome c + Sulfate + H+ => Cytochrome c + H2O + Sulfite; rate law Michaelis-Menten; recombinant; pH 6, 25 °C; kcat 12.4 s^-1, concentration(unknown compound) 0.0005 to 0.0025 mg/ml, concentration(Cytochrome c) 5e-05 M, Km(Reduced cytochrome c) 1.73e-06 M
Homo sapiens: sulfite oxidase (EC 1.8.3.1), SUOX (P51687). Source: The role of tyrosine 343 in substrate binding and catalysis by human sulfite oxidase (PMID 14729666).
  Cytochrome c + H2O + Sulfite => Sulfate + Reduced cytochrome c + H+; tissue liver; rate law Michaelis-Menten; pH 7, 25 °C; kcat 12.1 ± 0.8 s^-1, concentration(Cytochrome c) 1.5e-05 to 5e-05 M, concentration(unknown compound) 0.0005 to 0.0025 mg/ml, kcat/Km(Sulfite) 3.38e+06 M^-1 s^-1, Km(Sulfite) 3.62e-06 ± 5.9e-07 M
  Sulfite + H2O + Cytochrome c => H+ + Sulfate + Reduced cytochrome c; tissue liver; rate law Michaelis-Menten; pH 7.5, 25 °C; kcat 17.2 ± 0.33 s^-1, concentration(Cytochrome c) 1.5e-05 to 5e-05 M, Km(Sulfite) 3.67e-06 ± 8e-08 M, kcat/Km(Sulfite) 4.68e+06 M^-1 s^-1, concentration(unknown compound) 0.0005 to 0.0025 mg/ml
  Cytochrome c + H2O + Sulfite => Sulfate + Reduced cytochrome c + H+; tissue liver; rate law Michaelis-Menten; pH 8, 25 °C; concentration(unknown compound) 0.0005 to 0.0025 mg/ml, kcat/Km(Sulfite) 4.1e+06 M^-1 s^-1, concentration(Cytochrome c) 1.5e-05 to 5e-05 M, Km(Sulfite) 6.12e-06 ± 4.6e-07 M, kcat 25 ± 1.27 s^-1
  H2O + Cytochrome c + Sulfite => Sulfate + H+ + Reduced cytochrome c; tissue liver; rate law Michaelis-Menten; pH 8.25, 25 °C; concentration(Cytochrome c) 1.5e-05 to 5e-05 M, concentration(unknown compound) 0.0005 to 0.0025 mg/ml, Km(Sulfite) 7.28e-06 ± 4.1e-07 M, kcat 27 ± 0.82 s^-1, kcat/Km(Sulfite) 3.71e+06 M^-1 s^-1
  H2O + Sulfite + Cytochrome c => Sulfate + H+ + Reduced cytochrome c; tissue liver; rate law Michaelis-Menten; pH 8.5, 25 °C; concentration(unknown compound) 0.0005 to 0.0025 mg/ml, Km(Sulfite) 1.11e-05 ± 3.8e-07 M, concentration(Cytochrome c) 1.5e-05 to 5e-05 M, kcat/Km(Sulfite) 2.42e+06 M^-1 s^-1, kcat 26.9 ± 0.48 s^-1
  H2O + Cytochrome c + Sulfite => Reduced cytochrome c + Sulfate + H+; tissue liver; rate law Michaelis-Menten; pH 9, 25 °C; Km(Sulfite) 2.6e-05 ± 1.54e-06 M, concentration(Cytochrome c) 1.5e-05 to 5e-05 M, kcat/Km(Sulfite) 1.08e+06 M^-1 s^-1, kcat 28.1 ± 0.54 s^-1, concentration(unknown compound) 0.0005 to 0.0025 mg/ml
  Sulfite + H2O + Cytochrome c => Reduced cytochrome c + Sulfate + H+; tissue liver; rate law Michaelis-Menten; pH 9.5, 25 °C; kcat/Km(Sulfite) 4.58e+05 M^-1 s^-1, concentration(unknown compound) 0.0005 to 0.0025 mg/ml, kcat 24.6 ± 1.08 s^-1, Km(Sulfite) 5.36e-05 ± 2.56e-06 M, concentration(Cytochrome c) 1.5e-05 to 5e-05 M
  Sulfite + Cytochrome c + H2O => H+ + Reduced cytochrome c + Sulfate; tissue liver
  Cytochrome c + Sulfite + H2O => H+ + Reduced cytochrome c + Sulfate; tissue liver
  Cytochrome c + H2O + Sulfite => H+ + Reduced cytochrome c + Sulfate; tissue liver
  Sulfite + H2O + Cytochrome c => Sulfate + H+ + Reduced cytochrome c; tissue liver
  H2O + Cytochrome c + Sulfite => Reduced cytochrome c + H+ + Sulfate; tissue liver
  H2O + Sulfite + Cytochrome c => H+ + Sulfate + Reduced cytochrome c; tissue liver
  Sulfite + H2O + Cytochrome c => Sulfate + Reduced cytochrome c + H+; tissue liver; rate law Michaelis-Menten; pH 6, 25 °C; kcat 13.2 ± 0.35 s^-1, concentration(Cytochrome c) 1.5e-05 to 5e-05 M, concentration(unknown compound) 0.0005 to 0.0025 mg/ml, kcat/Km(Sulfite) 1.05e+07 M^-1 s^-1, Km(Sulfite) 1.29e-06 ± 3e-07 M
  Cytochrome c + Sulfite + H2O => Sulfate + H+ + Reduced cytochrome c; tissue liver; rate law Michaelis-Menten; pH 6.5, 25 °C; concentration(Cytochrome c) 1.5e-05 to 5e-05 M, concentration(unknown compound) 0.0005 to 0.0025 mg/ml, kcat 17.7 ± 0.29 s^-1, kcat/Km(Sulfite) 1.1e+07 M^-1 s^-1, Km(Sulfite) 1.62e-06 ± 1.4e-07 M
  Sulfite + Cytochrome c + H2O => H+ + Reduced cytochrome c + Sulfate; tissue liver; rate law Michaelis-Menten; pH 7, 25 °C; concentration(unknown compound) 0.0005 to 0.0025 mg/ml, concentration(Cytochrome c) 1.5e-05 to 5e-05 M, kcat/Km(Sulfite) 8.94e+06 M^-1 s^-1, kcat 24.2 ± 0.3 s^-1, Km(Sulfite) 2.72e-06 ± 2.3e-07 M
  H2O + Cytochrome c + Sulfite => Reduced cytochrome c + H+ + Sulfate; tissue liver; rate law Michaelis-Menten; pH 7.5, 25 °C; Km(Sulfite) 3.39e-06 ± 3.5e-07 M, concentration(Cytochrome c) 1.5e-05 to 5e-05 M, kcat 24.7 ± 0.43 s^-1, concentration(unknown compound) 0.0005 to 0.0025 mg/ml, kcat/Km(Sulfite) 7.33e+06 M^-1 s^-1
  Cytochrome c + Sulfite + H2O => Sulfate + Reduced cytochrome c + H+; tissue liver; rate law Michaelis-Menten; pH 8, 25 °C; concentration(unknown compound) 0.0005 to 0.0025 mg/ml, kcat 25.9 ± 0.17 s^-1, kcat/Km(Sulfite) 5.97e+06 M^-1 s^-1, concentration(Cytochrome c) 1.5e-05 to 5e-05 M, Km(Sulfite) 4.35e-06 ± 1.1e-07 M
  H2O + Cytochrome c + Sulfite => Reduced cytochrome c + H+ + Sulfate; tissue liver; rate law Michaelis-Menten; pH 8.25, 25 °C; kcat 24.8 ± 0.41 s^-1, kcat/Km(Sulfite) 4.94e+06 M^-1 s^-1, concentration(Cytochrome c) 1.5e-05 to 5e-05 M, Km(Sulfite) 5.03e-06 ± 3.4e-07 M, concentration(unknown compound) 0.0005 to 0.0025 mg/ml
  H2O + Sulfite + Cytochrome c => Sulfate + H+ + Reduced cytochrome c; tissue liver; rate law Michaelis-Menten; pH 8.5, 25 °C; kcat/Km(Sulfite) 3.26e+06 M^-1 s^-1, kcat 26.9 ± 0.5 s^-1, concentration(Cytochrome c) 1.5e-05 to 5e-05 M, Km(Sulfite) 8.25e-06 ± 4.4e-07 M, concentration(unknown compound) 0.0005 to 0.0025 mg/ml
  Cytochrome c + H2O + Sulfite => H+ + Sulfate + Reduced cytochrome c; tissue liver; rate law Michaelis-Menten; pH 8.75, 25 °C; Km(Sulfite) 9.59e-06 ± 4.4e-07 M, concentration(Cytochrome c) 1.5e-05 to 5e-05 M, kcat/Km(Sulfite) 2.46e+06 M^-1 s^-1, concentration(unknown compound) 0.0005 to 0.0025 mg/ml, kcat 23.6 ± 0.61 s^-1
  H2O + Sulfite + Cytochrome c => H+ + Reduced cytochrome c + Sulfate; tissue liver; rate law Michaelis-Menten; pH 9, 25 °C; kcat/Km(Sulfite) 1.17e+06 M^-1 s^-1, kcat 25.7 ± 0.92 s^-1, concentration(Cytochrome c) 1.5e-05 to 5e-05 M, concentration(unknown compound) 0.0005 to 0.0025 mg/ml, Km(Sulfite) 2.21e-05 ± 1.6e-06 M
  Sulfite + H2O + Cytochrome c => Sulfate + H+ + Reduced cytochrome c; tissue liver; rate law Michaelis-Menten; pH 9.5, 25 °C; concentration(Cytochrome c) 1.5e-05 to 5e-05 M, kcat 26.3 ± 1.47 s^-1, concentration(unknown compound) 0.0005 to 0.0025 mg/ml, kcat/Km(Sulfite) 3.95e+05 M^-1 s^-1, Km(Sulfite) 6.71e-05 ± 9.03e-06 M
  Cytochrome c + H2O + Sulfite => Reduced cytochrome c + Sulfate + H+; tissue liver
  H2O + Cytochrome c + Sulfite => Sulfate + H+ + Reduced cytochrome c; tissue liver
  Cytochrome c + Sulfite + H2O => Reduced cytochrome c + H+ + Sulfate; tissue liver
  Cytochrome c + H2O + Sulfite => Sulfate + Reduced cytochrome c + H+; tissue liver
  H2O + Sulfite + Cytochrome c => Sulfate + Reduced cytochrome c + H+; tissue liver
  Sulfite + Cytochrome c + H2O => Reduced cytochrome c + Sulfate + H+; tissue liver
  H2O + Sulfite + Cytochrome c => Reduced cytochrome c + H+ + Sulfate; tissue liver
  Sulfite + H2O + Cytochrome c => H+ + Reduced cytochrome c + Sulfate; tissue liver
  Sulfite + H2O + Cytochrome c => H+ + Sulfate + Reduced cytochrome c; tissue liver
  Cytochrome c + Sulfite + H2O => Reduced cytochrome c + Sulfate + H+; tissue liver
Homo sapiens: sulfite oxidase (EC 1.8.3.1), SUOX (P51687). Source: The G473D mutation impairs dimerization and catalysis in human sulfite oxidase (PMID 16475804).
  Cytochrome c + Sulfite + H2O => H+ + Reduced cytochrome c + Sulfate
  Cytochrome c + H2O + Sulfite => Sulfate + H+ + Reduced cytochrome c
  Cytochrome c + H2O + Sulfite => Sulfate + Reduced cytochrome c + H+
  Sulfite + Cytochrome c + H2O => H+ + Reduced cytochrome c + Sulfate
  Sulfite + Cytochrome c + H2O => H+ + Sulfate + Reduced cytochrome c
  Cytochrome c + H2O + Sulfite => H+ + Reduced cytochrome c + Sulfate
  Cytochrome c + Sulfite + H2O => Reduced cytochrome c + Sulfate + H+
  Sulfite + H2O + Cytochrome c => Sulfate + Reduced cytochrome c + H+
  H2O + Sulfite + Cytochrome c => H+ + Reduced cytochrome c + Sulfate
  Reduced cytochrome c + H+ + Sulfate => Sulfite + Cytochrome c + H2O; rate law Michaelis-Menten; recombinant; pH 7, 25 °C; Km(Reduced cytochrome c) 1.41e-06 M, kcat 18.1 s^-1, concentration(Cytochrome c) 5e-05 M, concentration(unknown compound) 0.0005 to 0.0025 mg/ml
  Reduced cytochrome c + Sulfate + H+ => H2O + Cytochrome c + Sulfite; rate law Michaelis-Menten; recombinant; pH 8.5, 25 °C; Km(Reduced cytochrome c) 4.4e-06 M, concentration(Cytochrome c) 5e-05 M, concentration(unknown compound) 0.0005 to 0.0025 mg/ml, kcat 26.9 s^-1
  H+ + Reduced cytochrome c + Sulfate => Sulfite + H2O + Cytochrome c
  H+ + Sulfate + Reduced cytochrome c => Cytochrome c + H2O + Sulfite
  Sulfate + Reduced cytochrome c + H+ => H2O + Cytochrome c + Sulfite
  Sulfate + H+ + Reduced cytochrome c => Sulfite + H2O + Cytochrome c
  Reduced cytochrome c + Sulfate + H+ => Sulfite + H2O + Cytochrome c
  H+ + Reduced cytochrome c + Sulfate => H2O + Cytochrome c + Sulfite
Starkeya novella: sulfite dehydrogenase (EC 1.8.2.1). Source: Kinetic and Structural Evidence for the Importance of Tyr236 for the Integrity of the Mo Active Site in a Bacterial Sulfite Dehydrogenase (PMID 16893171).
  H2O + Cytochrome c + Sulfite => H+ + Sulfate + Reduced cytochrome c; rate law Michaelis-Menten; recombinant; pH 8, 25 °C; concentration(Sulfite) 1e-06 to 0.0005 M, kcat 333.7 ± 10.5 s^-1, concentration(Cytochrome c) 4e-05 M, kcat/Km(Sulfite) 1.53e+07 M^-1 s^-1, Km(Sulfite) 2.18e-05 ± 2.6e-06 M
  H2O + Cytochrome c + Sulfite => Reduced cytochrome c + Sulfate + H+; rate law Michaelis-Menten; recombinant; pH 8, 25 °C; Km(Cytochrome c) 2.2e-06 ± 2e-07 M, kcat/Km(Cytochrome c) 1.52e+08 M^-1 s^-1, concentration(Sulfite) 0.002 M, kcat 333.7 ± 10.5 s^-1, concentration(Cytochrome c) 6e-07 to 4e-05 M
  Cytochrome c + Sulfite + H2O => Reduced cytochrome c + H+ + Sulfate; rate law Michaelis-Menten; recombinant; pH 6, 25 °C; concentration(Cytochrome c) 4e-05 M, kcat/Km(Sulfite) 8.13e+07 M^-1 s^-1, concentration(Sulfite) 1e-07 to 0.0003 M, Km(Sulfite) 4e-07 ± 2.6e-06 M, kcat 33.51 ± 1.47 s^-1
  Sulfite + Cytochrome c + H2O => Reduced cytochrome c + H+ + Sulfate
  H2O + Sulfite + Cytochrome c => H+ + Reduced cytochrome c + Sulfate
  Sulfite + Cytochrome c + H2O => Sulfate + Reduced cytochrome c + H+; rate law Michaelis-Menten; recombinant; pH 6, 25 °C; concentration(Sulfite) 0.002 M, Km(Cytochrome c) 4.4e-06 ± 3e-07 M, kcat 33.51 ± 1.47 s^-1, concentration(Cytochrome c) 6e-07 to 4e-05 M, kcat/Km(Cytochrome c) 7.62e+06 M^-1 s^-1
  Sulfite + Cytochrome c + H2O => Sulfate + Reduced cytochrome c + H+
  Cytochrome c + H2O + Sulfite => H+ + Sulfate + Reduced cytochrome c